caffeate O-methyltransferase (EC 2.1.1.68): catalytic mechanism

COMT is involved in lignin biosynthesis - it methylates caffeoyl- and 5-hydroxyferuloyl-containing acids, aldehydes and alcohols. Lignin polymerisation has implications in industrial, environmental and agricultural areas.
Reference protein: Caffeic acid 3-O-methyltransferase,  (P28002) of Medicago sativa (Alfalfa)
Reaction: trans-caffeate (CHEBI:57770) + S-adenosyl-L-methionine zwitterion (CHEBI:59789) => S-adenosyl-L-homocysteine zwitterion (CHEBI:57856) + ferulate (CHEBI:29749) + hydron (CHEBI:15378)

Mechanism proposal 1 (rating 3 of 3): COMT is an S-adenosyl-L-Met-dependent methyltransferase that methylates 3'-hydroxyl- and 5'-hydroxyl-containing phenylpropanoid-derived lignin precursors. Using His 269 as a general base, the 3'- or 5'-hydroxyl group is deprotonated, facilitating the transfer of the reactive methyl group of S-adenosyl-L-Met to the phenolate anion by nucleophilic attack.
Step 1. His269 deprotonates the hydroxyl group of the substrate.
Step 2. In an SN2 reaction the hydroxy group of the substrate attacks the methyl group of SAM, forming the product and SAH.
Step 3. In an inferred mechanism step His269 is deprotonated to regenerate the native state of the enzyme.
Chemical components: inferred reaction step, overall product formed, bimolecular nucleophilic substitution, native state of enzyme regenerated, cofactor used, overall reactant used, proton transfer
References: Structures of two natural product methyltransferases reveal the basis for substrate specificity in plant O-methyltransferases. (PMID:11224575); Structural Basis for the Modulation of Lignin Monomer Methylation by Caffeic Acid/5-Hydroxyferulic Acid 3/5-O-Methyltransferase (PMID:12084826)

Catalytic residues:
- Glu329 (Glu329 in PDB 1kyw chain A, CATH 3.40.50.150): electrostatic stabiliser, hydrogen bond donor, steric role
- Glu297 (Glu297 in PDB 1kyw chain A, CATH 3.40.50.150): electrostatic stabiliser, steric role
- Asp270 (Asp270 in PDB 1kyw chain A, CATH 3.40.50.150): electrostatic stabiliser, steric role
- His269 (His269 in PDB 1kyw chain A, CATH 3.40.50.150): proton acceptor, proton donor
